Increased, adipogenesis
Key event 1029, AOP-Wiki

Level of organisation: Cellular
Cell type: eukaryotic cell
Component: process fat cell differentiation (GO:0045444), action increased
Upstream events: Activation of specific nuclear receptors, PPAR-gamma activation
Downstream events: Increased, secretion of local growth factors

Part of:
- PPARgamma activation leading to sarcomas in rats, mice, and hamsters (AOP 163, as key event)